Organism: Homo sapiens

Regulation collected from pathway and interaction resources:
1. ATM (Serine-protein kinase ATM) activates [this gene product] [PhosphoSite, REACH, Reactome, SIGNOR, Sparser, iPTMnet; PMID 25301067, 22854598, 24309929, 28432080, 32755587]
2. TP53 (Cellular tumor antigen p53) activates [this gene product] [ACSN, SPIKE, Wang; PMID 10973264, 15073321]
3. ANKRD26 (Ankyrin repeat domain-containing protein 26) activates [this gene product] [SIGNOR; PMID 33350486]
4. TP53 (Cellular tumor antigen p53) induces transcription of [this gene product] [DoRothEA-reviews, GEREDB, KEGG, PAZAR, TFactS, DoRothEA confidence A; PMID 17437012]
5. PANDA acts on [this gene product] [ncRDeathDB; PMID 21642992]
6. Phosphorylation at Thr788 by ATM [PhosphoSite, REACH, Reactome, SIGNOR, Sparser; PMID 22854598, 24309929, 25301067, 28432080, 32755587]
7. Binding partners, no direction known: CCDC85B [HPRD, SPIKE; PMID 16189514]; EFEMP2 [HPRD, SPIKE; PMID 16189514, 16713569]; MDFI [HPRD, IntAct, SPIKE; PMID 16189514, 19060904, 16713569]; [this gene product] [HINT, SPIKE; PMID 17159900, 17289572]

Intercellular roles and location: intracellular

Target: PIDD1
Identifier: Q9HB75
Protein name: p53-induced death domain-containing protein 1